Text mining of the figure suggests these Mus musculus genes: Hk2, Myc, ras, Slc27a6

Caption: Molecular mechanisms driving tumor metabolic reprogramming: genetic mutations, DNA methylation, histone modifications, and their effects on glycolysis, lipid metabolism, and oncogene activation. Tumor metabolic reprogramming occurs via three main mechanisms: RAS mutations activate the mitogen-activated protein kinase/extracellular signal-regulated kinase (MAPK/ERK) pathway, upregulating glycolytic rate-limiting enzymes (hexokinase 2 (HK2), phosphofructokinase (PFK)) and prompting secretion of vascular endothelial growth factor (VEGF) and interleukin 6 (IL-6), thereby increasing glucose transporter (GLUT)-mediated glucose uptake and directing metabolism toward lactate production. DNA methylation of the solute carrier family 27 member 6 (SLC27A6) promoter downregulates its expression, reducing solute carrier family 1 member 6 (SLC1A6) (a related lipid transporter) to inhibit fatty acid β-oxidation and mitochondrial phosphorylation, shifting metabolism toward glycolysis. Histone methylation (regulated by histone methyltransferases (HMTs)) alters chromatin structure to repress tumor suppressors, while histone acetylation (regulated by histone deacetylases (HDACs) and histone acetyltransferases (HATs)) activates oncogenes like MYC proto-oncogene protein (c-Myc) and B-cell lymphoma 2 (Bcl-2), collectively driving metabolic reprogramming and abnormal proliferation. Additionally, hypoxia-inducible factor-α (HIF-α) is a key regulator in this process
Paper: Circular RNAs: Key Regulators of Tumor Metabolic Reprogramming and Clinical Translation. Yimao Wu, et al. Oncol Res. 2026;34(3). PMC12963675, F2
Pathway figure: Circular RNAs: Key Regulators of Tumor Metabolic Reprogramming and Clinical Translation
